# The Polyethyleneimine Macromolecular Carrier (PEI-C) Family (TC 2.B.49)

Transporter Classification Database family. Class 2: Electrochemical Potential-driven Transporters; subclass 2.B: Nonribosomally synthesized porters.

The Polyethyleneimine Macromolecular Carrier (PEI-C) Family Polyethyleneimine (PEI) is a nonviral DNA transfer vector as well as a transmembrane delivery system for proteins in cell culture. Linking proteins to PEI required no other treatment beyond mixing them (Didenko et al. 2005). The bond between PEI and protein was maintained under conditions of electrophoresis in the presence of 2.5% SDS. The optimal time for delivery of was about 24 h. Didenko et al. 2005 successfully delivered an Alexa 488-labeled avidin protein into human glioblastoma cells. A functional antibody against the nuclear protein lamin was delivered into human fibroblasts and reacted with lamin inside the cells. PEI-based delivery of antibodies and fluorescently labeled proteins can be used for fluorescent detection, tracking, and evaluation of cellular protein function in vivo.